Receptor: RXRA
Organism: Homo sapiens
Protein name: Retinoic acid receptor RXR-alpha

Ligands in cell-cell communication lists:
- FABP5 (Fatty acid-binding protein 5): listed by CellTalkDB, LIANA consensus, LRdb, OmniPath ligrecextra; PMID 32196115
- TGS1 (Trimethylguanosine synthase): listed by CellTalkDB, LIANA consensus, LRdb, OmniPath ligrecextra; PMID 32196115
- 13-cis-Retinoic acid: listed by MEBOCOST, MetaLinksDB; metabolite nuclear receptor; metabolite activation; score 734
- 9-cis-Retinoic acid: listed by MEBOCOST, MetaLinksDB; metabolite nuclear receptor; metabolite activation; metabolite binding; score 988
- all-trans-Retinoic acid: listed by MEBOCOST, MetaLinksDB; metabolite nuclear receptor; metabolite activation; metabolite binding; score 986
- 13-HODE: listed by MetaLinksDB; metabolite binding; score 907
- 17-Epiestriol: listed by MetaLinksDB; metabolite binding; score 393
- 17-Hydroxyprogesterone: listed by MetaLinksDB; metabolite binding; score 443
- 17a-Ethynylestradiol: listed by MetaLinksDB; metabolite binding; score 230
- 5b-Dihydrotestosterone: listed by MetaLinksDB; metabolite binding; score 212
- Acitretin: listed by MetaLinksDB; metabolite binding; score 800; metabolite activation
- Adapalene: listed by MetaLinksDB; metabolite binding; score 800
- Aldosterone: listed by MetaLinksDB; metabolite binding; score 407
- Androstanedione: listed by MetaLinksDB; metabolite binding; score 290
- Androstenedione: listed by MetaLinksDB; metabolite binding; score 284
- Androstenol: listed by MetaLinksDB; metabolite binding; score 520; score 516
- Arachidonic acid: listed by MetaLinksDB; metabolite binding; score 907
- Bexarotene: listed by MetaLinksDB; metabolite binding; score 986; metabolite activation
- Budesonide: listed by MetaLinksDB; metabolite binding; score 322
- Calcitriol: listed by MetaLinksDB; metabolite binding; score 872
- Cholic acid: listed by MetaLinksDB; metabolite binding; score 433
- Crustecdysone: listed by MetaLinksDB; metabolite binding; score 334
- Danazol: listed by MetaLinksDB; metabolite binding; score 347
- Desoximetasone: listed by MetaLinksDB; metabolite binding; score 389
- Dexamethasone: listed by MetaLinksDB; metabolite binding; score 388
- Dihydrotestosterone: listed by MetaLinksDB; metabolite binding; score 436
- Docosahexaenoic acid: listed by MetaLinksDB; metabolite binding; score 800
- Eicosapentaenoic acid: listed by MetaLinksDB; metabolite binding; score 900
- Epitestosterone: listed by MetaLinksDB; metabolite binding; score 291
- Estradiol: listed by MetaLinksDB; metabolite binding; score 397
- Ethynodiol Diacetate: listed by MetaLinksDB; metabolite binding; score 351
- Flunisolide: listed by MetaLinksDB; metabolite binding; score 294
- Fluocinonide: listed by MetaLinksDB; metabolite binding; score 437
- Fluorometholone: listed by MetaLinksDB; metabolite binding; score 249
- Flurandrenolide: listed by MetaLinksDB; metabolite binding; score 346
- Fluticasone propionate: listed by MetaLinksDB; metabolite binding; score 385
- Isoursodeoxycholic acid: listed by MetaLinksDB; metabolite binding; score 393
- Linoleic acid: listed by MetaLinksDB; metabolite binding; score 909
- Linolenelaidic acid: listed by MetaLinksDB; metabolite binding; score 900
- Liothyronine: listed by MetaLinksDB; metabolite binding; score 863
- Lithocholic acid: listed by MetaLinksDB; metabolite binding; score 561
- Methyltestosterone: listed by MetaLinksDB; metabolite binding; score 352
- Mifepristone: listed by MetaLinksDB; metabolite binding; score 509
- Nandrolone: listed by MetaLinksDB; metabolite binding; score 363
- Norethindrone: listed by MetaLinksDB; metabolite binding; score 446
- Oleic acid: listed by MetaLinksDB; metabolite binding; score 742
- PA(16:0/16:0): listed by MetaLinksDB; metabolite binding; score 620
- Palmitic acid: listed by MetaLinksDB; metabolite binding; score 900
- Pentadecanoic acid: listed by MetaLinksDB; metabolite binding; score 800
- Prednisolone: listed by MetaLinksDB; metabolite binding; score 371
- Progesterone: listed by MetaLinksDB; metabolite binding; score 511
- Retinal: listed by MEBOCOST; metabolite nuclear receptor
- Rhein: listed by MetaLinksDB; metabolite binding; score 800
- Spironolactone: listed by MetaLinksDB; metabolite binding; score 227
- Stanozolol: listed by MetaLinksDB; metabolite binding; score 301
- Testosterone: listed by MetaLinksDB; metabolite binding; score 369
- Testosterone Propionate: listed by MetaLinksDB; metabolite binding; score 310
- alpha-Dimorphecolic acid: listed by MetaLinksDB; metabolite binding; score 900
- alpha-Linolenic acid: listed by MetaLinksDB; metabolite binding; score 900